Murepavadin (USAN/INN)
KEGG drug D10957

Properties:
Formula: C73H112N22O16
Exact mass: 1552.8627
Mol weight: 1553.81

Efficacy:
Antibacterial

Comment:
Treatment of Pseudomonas aeruginosa infection

Cross-references:
CAS: 944252-63-5
PubChem: 342581807
